MNXR180612: R_Bc13

Reaction: L-Methionine_biomass = L-methionine
Not balanced or not checked.
Compounds:
- L-Methionine_biomass (MNXM527790; seedM:cpd29810)
- L-methionine (MNXM738804; chebi:57844), C5H11NO2S, charge 0, SMILES CSCC[C@H]([NH3+])C(=O)[O-]

The same reaction in each source database:
- ModelSEED rxn34280 (R_Bc13): L-Methionine = L-Methionine_biomass
